Ortholog: microRNA 515
KEGG ortholog K17190
Symbol: MIR515

Genes in model organisms:
Homo sapiens (human): MIR515-1, MIR515-2
